Pathways modulated by six lncRNAs identified by intersection of their role in endocrine resistance in breast cancer and unfolded protein response
The role of UPR‐related long noncoding RNAs in development of endocrine resistance in breast cancer. Wen Liu, et al. Int J Cancer. 2025 Aug 01;157(12). PMC12541571, F4

Pathways modulated by six lncRNAs identified by intersection of their role in endocrine resistance in breast cancer and unfolded protein response. H19 promotes EnR homeostasis by increasing activity of PI3K/AKT/mTOR and XBP1 signaling. MALAT1 acts as an miR‐195a‐5p sponge to upregulate HMGA1 expression and promote UPR‐induced apoptosis. GAS5 inhibits growth and induces apoptosis by upregulating DDIT3. UCA1 and LINP1 attenuate EnR‐induced apoptosis. UPR upregulates SOX2OT expression and SOX2OT decreases the expression of GRP78 and PERK protein. The LncRNA downregulated in endocrine resistant samples are shown in red and LncRNAs upregulated in endocrine resistant samples are shown in green. EnR, endoplasmic reticulum; lncRNAs, long noncoding RNAs; HMGA1, high mobility group AT‐hook1; UPR, unfolded protein response

Candidate Homo sapiens genes, from OCR of the figure and alias matching: H19, SOX2-OT, MTOR, XBP1, MALAT1, DDIT3, GAS5, HMGA1, UCA1, EIF2A, LINP1
